One subsystem of iECSP_1301, a genome-scale metabolic model of Escherichia coli O157:H7 str. TW14359: 2 reactions and 6 genes.

reaction | equation | compartment | EC | gene rule | PMID
Phosphoethanolamine lipid IVa transport via vector periplasm to extracellular | Periplasmic lipid A binding protein + 1' Phosphoethanolamin lipidIVa -> 1' Phosphoethanolamin lipidIVa | periplasm | - | (yhbG [ECSP_4176] and yjgP [ECSP_5362] and yjgQ [ECSP_5363]) or (yhbG [ECSP_4176] and yjgP [ECSP_5362] and yjgQ [ECSP_5363] and yrbK [ECSP_4174]) | -
Phosphoethanolamine lipid IVa transport via vector periplasm to extracellular | 1' Phosphoethanolamin lipidIVa [periplasm] -> Periplasmic lipid A binding protein [periplasm] + 1' Phosphoethanolamin lipidIVa [extracellular space] | several | - | imp [ECSP_0059] and rlpB [ECSP_0694] | -

Subsystem: Lipopolysaccharide Biosynthesis Recycling